Compound: H2O (part 1 of 15)
KEGG compound C00001
Also called: Water

## Properties
- Formula: H2O
- Exact mass: 18.0106
- Mol weight: 18.02

## Reactions
- Polyphosphate + n H2O <=> (n+1) Oligophosphate (R00001, EC 3.6.1.10)
- 16 ATP + 16 H2O + 8 Reduced ferredoxin <=> 8 e- + 16 Orthophosphate + 16 ADP + 8 Oxidized ferredoxin (R00002, EC 1.18.6.1)
- Diphosphate + H2O <=> 2 Orthophosphate (R00004, EC 3.6.1.1)
- Urea-1-carboxylate + H2O <=> 2 CO2 + 2 Ammonia (R00005, EC 3.5.1.54)
- 2 Hydrogen peroxide <=> Oxygen + 2 H2O (R00009, EC 1.11.1.21, 1.11.1.6)
- alpha,alpha-Trehalose + H2O <=> 2 D-Glucose (R00010, EC 3.2.1.28)
- 2 Manganese(2+) + Hydrogen peroxide + 2 H+ <=> 2 Manganese(3+) + 2 H2O (R00011, EC 1.11.1.13, 1.11.1.16)
- Hydrogen peroxide + 2 Ferrocytochrome c <=> 2 Ferricytochrome c + 2 H2O (R00017, EC 1.11.1.5)
- Chitobiose + H2O <=> 2 N-Acetyl-D-glucosamine (R00022, EC 3.2.1.52)
- D-Ribulose 1,5-bisphosphate + CO2 + H2O <=> 2 3-Phospho-D-glycerate (R00024, EC 4.1.1.39)
- Ethylnitronate + Oxygen + Reduced FMN <=> Acetaldehyde + Nitrite + FMN + H2O (R00025, EC 1.13.12.16)
- Cellobiose + H2O <=> 2 beta-D-Glucose (R00026, EC 3.2.1.21)
- Maltose + H2O <=> 2 D-Glucose (R00028, EC 3.2.1.20)
- 2 5-Aminolevulinate <=> Porphobilinogen + 2 H2O (R00036, EC 4.2.1.24)
- 2 Long-chain alcohol + Oxygen <=> 2 Long-chain aldehyde + 2 H2O (R00041, EC 1.1.3.20)
- 2 Columbamine + Oxygen <=> 2 Berberine + 2 H2O (R00044, EC 1.21.3.2)
- Oxygen + 2 3,4-Dihydroxy-L-phenylalanine <=> 2 Dopaquinone + 2 H2O (R00045, EC 1.10.3.1, 1.14.18.1)
- Oxygen + 6-Hydroxynicotinate + Reduced acceptor <=> 2,5-Dihydroxypyridine + CO2 + Acceptor + H2O (R00047, EC 1.14.99.-)
- (R)-3-((R)-3-Hydroxybutanoyloxy)butanoate + H2O <=> 2 (R)-3-Hydroxybutanoate (R00048, EC 3.1.1.22)
- Hydrogen peroxide + Alkane + Hydrochloric acid <=> RCl + 2 H2O (R00052, EC 1.11.1.10)
- Digallate + H2O <=> 2 Gallate (R00053, EC 3.1.1.20)
- Lecanoric acid + H2O <=> 2 Orsellinate (R00054, EC 3.1.1.40)
- 2 Inosine + Oxygen <=> 2 5'-Oxoinosine + 2 H2O (R00055, EC 1.1.3.28)
- Dinucleotide + H2O <=> 2 Mononucleotide (R00056, EC 3.6.1.-)
- Oxygen + 2 Catechol <=> 2 o-Benzoquinone + 2 H2O (R00058, EC 1.10.3.1, 1.14.18.1)
- N-(6-Aminohexanoyl)-6-aminohexanoate + H2O <=> 2 6-Aminohexanoate (R00059, EC 3.5.1.46)
- Oxygen + 2 Sulochrin <=> 2 (+)-Bisdechlorogeodin + 2 H2O (R00060, EC 1.21.3.4)
- Oxygen + 2 Sulochrin <=> 2 (-)-Bisdechlorogeodin + 2 H2O (R00061, EC 1.21.3.5)
- Oxygen + 2 Ascorbate <=> 2 Dehydroascorbate + 2 H2O (R00068, EC 1.10.3.3)
- Hydantoin-5-propionate + Hydrogen peroxide <=> 4-Imidazolone-5-propanoate + Oxygen + H2O (R00069, EC 1.17.3.2, 1.14.13.-)
- 2 D-Urobilinogen + Oxygen <=> 2 D-Urobilin + 2 H2O (R00070)
- Thiamine aldehyde + Oxygen + H2O <=> Hydrogen peroxide + Thiamine acetic acid (R00072, EC 1.1.3.23)
- Prostaglandin H2 + Acceptor + H2O <=> Prostaglandin G2 + Reduced acceptor (R00073, EC 1.14.99.1)
- 4 2-Aminophenol + 3 Oxygen <=> 2 2-Aminophenoxazin-3-one + 6 H2O (R00074, EC 1.10.3.4)
- Phosphorylase a + 4 H2O <=> 2 Phosphorylase b + 4 Orthophosphate (R00077, EC 3.1.3.17)
- Oxygen + 4 Fe2+ + 4 H+ <=> 4 Fe3+ + 2 H2O (R00078, EC 1.16.3.1)
- 4 Catechol + 3 Oxygen <=> 6 H2O + 2 Dibenzo[1,4]dioxin-2,3-dione (R00080, EC 1.1.3.14, 1.10.3.1)
- Oxygen + 4 Ferrocytochrome c + 8 H+ <=> 4 Ferricytochrome c + 2 H2O + 4 H+ (R00081, EC 7.1.1.9, 1.7.2.1)
- Oxygen + 4 Ferrocytochrome c2 <=> 4 Ferricytochrome c2 + 2 H2O (R00082, EC 7.1.1.9, 1.7.2.1)
- Oxygen + 4 Benzenediol <=> 4 Semiquinone + 2 H2O (R00083, EC 1.10.3.2)
- 4 Porphobilinogen + H2O <=> Hydroxymethylbilane + 4 Ammonia (R00084, EC 2.5.1.61)
- ATP + 2 H2O <=> AMP + 2 Orthophosphate (R00085, EC 3.6.1.5)
- ATP + H2O <=> ADP + Orthophosphate (R00086, EC 3.6.1.15, 3.6.1.5)
- ATP + H2O <=> AMP + Diphosphate (R00087, EC 3.6.1.8, 3.6.1.9)
- ATP + H2O <=> ITP + Ammonia (R00088, EC 3.5.4.17, 3.5.4.18)
- Hydrogen peroxide + NADH + H+ <=> NAD+ + 2 H2O (R00090, EC 1.11.1.1)
- NAD+ + H2O <=> Nicotinamide + ADP-ribose (R00102, EC 3.2.2.5, 3.2.2.6)
- NAD+ + H2O <=> AMP + Nicotinamide D-ribonucleotide (R00103, EC 3.6.1.22, 3.6.1.9)
- NADPH + 2 N(omega)-Hydroxyarginine + 2 Oxygen + H+ <=> NADP+ + 2 Nitric oxide + 2 L-Citrulline + 2 H2O (R00111, EC 1.14.13.39)
- Hydrogen peroxide + NADPH + H+ <=> NADP+ + 2 H2O (R00113, EC 1.11.1.2)
- NADP+ + H2O <=> Orthophosphate + NAD+ (R00118, EC 3.1.3.108, 3.1.3.-)
- ADP + H2O <=> AMP + Orthophosphate (R00122, EC 3.6.1.5)
- ADP + H2O <=> IDP + Ammonia (R00123, EC 3.5.4.17, 3.5.4.7)
- P1,P4-Bis(5'-adenosyl)tetraphosphate + H2O <=> 2 ADP (R00125, EC 3.6.1.41)
- Adenosine tetraphosphate + H2O <=> ATP + Orthophosphate (R00128, EC 3.6.1.14)
- Urea + H2O <=> CO2 + 2 Ammonia (R00131, EC 3.5.1.5)
- Carbonic acid <=> CO2 + H2O (R00132, EC 4.2.1.1)
- Peptide + H2O <=> L-Proline + Peptide (R00135, EC 3.4.11.5)
- Triphosphate + H2O <=> Diphosphate + Orthophosphate (R00138, EC 3.6.1.25)
- Ammonia + NAD+ + H2O <=> Hydroxylamine + NADH + H+ (R00143, EC 1.7.1.10, 1.7.99.1)
- alpha-Amino acid + H2O + NAD+ <=> 2-Oxo acid + Ammonia + NADH + H+ (R00145, EC 1.4.1.1, 1.4.1.10)
- alpha-Amino acid + H2O + NADP+ <=> 2-Oxo acid + Ammonia + NADPH + H+ (R00146, EC 1.4.1.1, 1.4.1.10)
- Ammonia + Oxygen + Ubiquinol <=> Hydroxylamine + H2O + Ubiquinone (R00148, EC 1.14.99.39)
- 2 ATP + Ammonia + CO2 + H2O <=> 2 ADP + Orthophosphate + Carbamoyl phosphate (R00149, EC 6.3.4.16)
- ATP + Ammonia + HCO3- <=> ADP + Carbamoyl phosphate + H2O (R00150, EC 2.7.2.2)
- Hydrogen cyanide + 2 H2O <=> Ammonia + Formate (R00152, EC 3.5.5.-)
- UDP + H2O <=> UMP + Orthophosphate (R00155, EC 3.6.1.5, 3.6.1.6)
- UTP + H2O <=> UDP + Orthophosphate (R00159, EC 3.6.1.39, 3.6.1.5)
- FAD + H2O <=> AMP + FMN (R00160, EC 3.6.1.18, 3.6.1.9)
- Phosphoprotein + H2O <=> Protein + Orthophosphate (R00164, EC 3.1.3.16)
- Pyridoxal phosphate + H2O <=> Pyridoxal + Orthophosphate (R00173, EC 3.1.3.74)
- Orthophosphate + Diphosphate + S-Adenosyl-L-methionine <=> ATP + L-Methionine + H2O (R00177, EC 2.5.1.6)
- AMP + H2O <=> IMP + Ammonia (R00181, EC 3.5.4.17, 3.5.4.6)
- AMP + H2O <=> Adenine + D-Ribose 5-phosphate (R00182, EC 3.2.2.4)
- AMP + H2O <=> Adenosine + Orthophosphate (R00183, EC 3.1.3.5)
- P1,P4-Bis(5'-adenosyl)tetraphosphate + H2O <=> ATP + AMP (R00184, EC 3.6.1.17, 3.6.1.61)
- P1,P3-Bis(5'-adenosyl) triphosphate + H2O <=> ADP + AMP (R00187, EC 3.6.1.29)
- Adenosine 3',5'-bisphosphate + H2O <=> AMP + Orthophosphate (R00188, EC 3.1.3.7, 3.1.3.97)
- 3',5'-Cyclic AMP + H2O <=> AMP (R00191, EC 3.1.4.17, 3.1.4.53)
- S-Adenosyl-L-homocysteine + H2O <=> Adenosine + L-Homocysteine (R00192, EC 3.13.2.1)
- S-Adenosyl-L-homocysteine + H2O <=> S-Inosyl-L-homocysteine + Ammonia (R00193, EC 3.5.4.28)
- S-Adenosyl-L-homocysteine + H2O <=> S-Ribosyl-L-homocysteine + Adenine (R00194, EC 3.2.2.9)
- 2,3-Diaminopropanoate + H2O <=> Pyruvate + 2 Ammonia (R00195, EC 4.3.1.15)
- ATP + Pyruvate + H2O <=> AMP + Phosphoenolpyruvate + Orthophosphate (R00199, EC 2.7.9.2)
- Methylglyoxal + NAD+ + H2O <=> Pyruvate + NADH + H+ (R00203, EC 1.2.1.22, 1.2.1.23)
- Methylglyoxal + NADP+ + H2O <=> Pyruvate + NADPH + H+ (R00205, EC 1.2.1.49)
- Phosphoenolpyruvate + H2O <=> Pyruvate + Orthophosphate (R00208, EC 3.1.3.60)
- O-Carbamoyl-L-serine + H2O <=> Pyruvate + 2 Ammonia + CO2 (R00213, EC 4.3.1.13)
- Acetylenedicarboxylate + H2O <=> Pyruvate + CO2 (R00218, EC 4.1.1.78)
- Acetyl-CoA + H2O <=> CoA + Acetate (R00227, EC 3.1.2.1)
- L-Glutamate + NAD+ + H2O <=> 2-Oxoglutarate + Ammonia + NADH + H+ (R00243, EC 1.4.1.14, 1.4.1.2)
- L-Glutamate 5-semialdehyde + NAD+ + H2O <=> L-Glutamate + NADH + H+ (R00245, EC 1.2.1.88)
- L-Glutamate + NADP+ + H2O <=> 2-Oxoglutarate + Ammonia + NADPH + H+ (R00248, EC 1.4.1.13, 1.4.1.3)
- L-Glutamate + Oxygen + H2O <=> 2-Oxoglutarate + Ammonia + Hydrogen peroxide (R00250, EC 1.4.3.11)
- ATP + 5-Oxoproline + 2 H2O <=> ADP + Orthophosphate + L-Glutamate (R00251, EC 3.5.2.9)
- L-Glutamate + Ammonia + CO2 <=> N-Carbamyl-L-glutamate + H2O (R00254, EC 3.5.1.87)
- L-Glutamine + H2O <=> L-Glutamate + Ammonia (R00256, EC 1.4.1.13, 1.4.1.14)
- ATP + Deamino-NAD+ + L-Glutamine + H2O <=> AMP + Diphosphate + NAD+ + L-Glutamate (R00257, EC 6.3.5.1)
- 2,5-Dioxopentanoate + NADP+ + H2O <=> 2-Oxoglutarate + NADPH + H+ (R00264, EC 1.2.1.26, 1.2.1.3)
- 2-Oxoglutaramate + H2O <=> 2-Oxoglutarate + Ammonia (R00269, EC 3.5.1.111, 3.5.1.3)
- 2-Oxoglutarate + Ammonia <=> 4-Oxoglutaramate + H2O (R00270)
- Acetyl-CoA + H2O + 2-Oxoglutarate <=> (R)-2-Hydroxybutane-1,2,4-tricarboxylate + CoA (R00271, EC 2.3.3.14)
- Hydrogen peroxide + 2 Glutathione <=> Glutathione disulfide + 2 H2O (R00274, EC 1.11.1.9)
- Pyridoxamine phosphate + H2O + Oxygen <=> Pyridoxal phosphate + Ammonia + Hydrogen peroxide (R00277, EC 1.4.3.5)
- D-Glutamate + H2O + Oxygen <=> 2-Oxoglutarate + Ammonia + Hydrogen peroxide (R00279, EC 1.4.3.15, 1.4.3.7)
- Acceptor + 2 Nitric oxide + 2 H2O <=> Reduced acceptor + 2 Nitrite (R00280, EC 1.7.2.1)
- Acceptor + Ammonia + H2O + 2 Orthophosphate + 2 ADP <=> Hydroxylamine + Reduced acceptor + 2 ATP + 2 H2O (R00283, EC 1.3.7.8, 1.3.99.15)
- Acceptor + Ammonia + H2O <=> Hydroxylamine + Reduced acceptor (R00284, EC 1.7.99.1)
- UDP-glucose + H2O + 2 NAD+ <=> UDP-glucuronate + 2 NADH + 2 H+ (R00286, EC 1.1.1.22)
- UDP-glucose + H2O <=> UMP + D-Glucose 1-phosphate (R00287, EC 3.6.1.45, 3.6.1.9)
- UDP-glucose <=> UDP-4-dehydro-6-deoxy-D-glucose + H2O (R00293, EC 4.2.1.76)
- 2 Nitric oxide + 2 Ferrocytochrome c + 2 H+ <=> Nitrous oxide + 2 Ferricytochrome c + H2O (R00294, EC 1.7.2.5)
- Trithionate + HO- + NAD+ + 2 H2O <=> 3 HSO3- + NADH + H+ (R00295, EC 1.8.1.22)
- D-Glucose 6-phosphate + H2O <=> D-Glucose + Orthophosphate (R00303, EC 3.1.3.58, 3.1.3.9)
- D-Glucose 1-phosphate + H2O <=> D-Glucose + Orthophosphate (R00304, EC 3.1.3.10)
- Cellobiose + H2O <=> 2 D-Glucose (R00306, EC 3.2.1.21, 3.2.1.74)
- 1,3-beta-D-Glucan + H2O <=> D-Glucose + 1,3-beta-D-Glucan (R00308, EC 3.2.1.39, 3.2.1.58)
- Heme + 3 [Reduced NADPH---hemoprotein reductase] + 3 Oxygen <=> Biliverdin + CO + Fe2+ + 3 [Oxidized NADPH---hemoprotein reductase] + 3 H2O (R00311, EC 1.14.14.18)
- Acetyl phosphate + H2O <=> Acetate + Orthophosphate (R00317, EC 3.6.1.7)
- Phosphonoacetate + H2O <=> Acetate + Orthophosphate (R00318, EC 3.11.1.2)
- (S)-Lactate + Oxygen <=> Acetate + CO2 + H2O (R00319, EC 1.13.12.4)
- Acetamide + H2O <=> Acetate + Ammonia (R00321, EC 3.5.1.4)
- Acetyl adenylate + H2O <=> AMP + Acetate (R00322, EC 3.6.1.20)
- Acetylpyruvate + H2O <=> Acetate + Pyruvate (R00324, EC 3.7.1.6)
- Acetaldehyde + Acceptor + H2O <=> Acetate + Reduced acceptor (R00326, EC 1.2.99.6)
- 6-Acetyl-D-glucose + H2O <=> D-Glucose + Acetate (R00327, EC 3.1.1.33)
- GDP + H2O <=> GMP + Orthophosphate (R00328, EC 3.6.1.42, 3.6.1.5)
- NDP + H2O <=> Nucleotide + Orthophosphate (R00329, EC 3.6.1.6)
- GTP + H2O <=> GDP + Orthophosphate (R00335, EC 3.6.1.5, 3.6.5.1)
- Guanosine 3',5'-bis(diphosphate) + H2O <=> GDP + Diphosphate (R00336, EC 3.1.7.2)
- GDP-glucose + H2O <=> GDP + D-Glucose (R00337, EC 3.2.1.42)
- Oxaloacetate + H2O <=> Oxalate + Acetate (R00338, EC 3.7.1.1)
- (R,R)-Tartaric acid <=> Oxaloacetate + H2O (R00339, EC 4.2.1.32)
- (S,S)-Tartaric acid <=> Oxaloacetate + H2O (R00340, EC 4.2.1.81)
- Orthophosphate + Oxaloacetate <=> H2O + Phosphoenolpyruvate + CO2 (R00345, EC 4.1.1.31)
- 2-Oxosuccinamate + H2O <=> Oxaloacetate + Ammonia (R00348, EC 3.5.1.3)
- Citrate + CoA <=> Acetyl-CoA + H2O + Oxaloacetate (R00351, EC 2.3.3.1, 2.3.3.16)
- L-Aspartate + H2O + Oxygen <=> Oxaloacetate + Ammonia + Hydrogen peroxide (R00357, EC 1.4.3.16, 1.4.3.2)
- D-Aspartate + H2O + Oxygen <=> Oxaloacetate + Ammonia + Hydrogen peroxide (R00359, EC 1.4.3.1, 1.4.3.15)
- Glycine + H2O + 2 Ferricytochrome c <=> Glyoxylate + Ammonia + 2 Ferrocytochrome c + 2 H+ (R00364, EC 1.4.2.1)
- Glycine + H2O + NAD+ <=> Glyoxylate + Ammonia + NADH + H+ (R00365, EC 1.4.1.1, 1.4.1.10)
- Glycine + H2O + Oxygen <=> Glyoxylate + Ammonia + Hydrogen peroxide (R00366, EC 1.4.3.19, 1.4.3.3)
- N-(Carboxymethyl)-D-alanine + NAD+ + H2O <=> Glycine + Pyruvate + NADH + H+ (R00368, EC 1.5.1.22)
- Acyl-CoA + H2O <=> CoA + Carboxylate (R00383, EC 3.1.2.18, 3.1.2.19)
- L-Alanine + NAD+ + H2O <=> Pyruvate + Ammonia + NADH + H+ (R00396, EC 1.4.1.1)
- Alanopine + NAD+ + H2O <=> L-Alanine + Pyruvate + NADH + H+ (R00398, EC 1.5.1.17)
- Succinyl-CoA + H2O <=> CoA + Succinate (R00407, EC 3.1.2.3)
- N-Succinyl-L-glutamate + H2O <=> L-Glutamate + Succinate (R00411, EC 3.5.1.96)
- UDP-N-acetyl-alpha-D-glucosamine + H2O <=> N-Acetyl-D-mannosamine + UDP (R00414, EC 3.2.1.183, 5.1.3.14)
- UDP-N-acetyl-alpha-D-glucosamine + 2 NAD+ + H2O <=> UDP-N-acetyl-2-amino-2-deoxy-D-glucuronate + 2 NADH + 2 H+ (R00421, EC 1.1.1.136)
- GTP + H2O <=> 7,8-Dihydroneopterin 3'-triphosphate + Formate (R00424, EC 3.5.4.16)
- GTP + 4 H2O <=> Formate + 2,5-Diamino-6-(5-phospho-D-ribosylamino)pyrimidin-4(3H)-one + 2 Orthophosphate (R00425, EC 3.5.4.25)
- GTP + H2O <=> GMP + Diphosphate (R00426, EC 3.6.1.9, 3.6.1.8)
- GTP + H2O <=> Formamidopyrimidine nucleoside triphosphate (R00428, EC 3.5.4.16)
- L-Lysine + NAD+ + H2O <=> L-2-Aminoadipate 6-semialdehyde + NADH + Ammonia + H+ (R00446, EC 1.4.1.18)
- L-Lysine + Oxygen + H2O <=> 6-Amino-2-oxohexanoate + Ammonia + Hydrogen peroxide (R00447, EC 1.4.3.14)
- L-Lysine + Oxygen + NADPH + H+ <=> N6-Hydroxy-L-lysine + NADP+ + H2O (R00448, EC 1.14.13.59)
- L-Lysine + Oxygen <=> 5-Aminopentanamide + CO2 + H2O (R00449, EC 1.13.12.2)
- D-Lysopine + NADP+ + H2O <=> L-Lysine + Pyruvate + NADPH + H+ (R00452, EC 1.5.1.16)
- N6-Acetyl-L-lysine + H2O <=> Acetate + L-Lysine (R00458, EC 3.5.1.17)
- L-Lysine 1,6-lactam + H2O <=> L-Lysine (R00463, EC 3.5.2.11)
- Glyoxylate + Oxygen + H2O <=> Oxalate + Hydrogen peroxide (R00466, EC 1.2.3.5)
- (S)-Ureidoglycolate + H2O <=> Glyoxylate + 2 Ammonia + CO2 (R00469, EC 3.5.1.116)
- (S)-Malate + CoA <=> Acetyl-CoA + H2O + Glyoxylate (R00472, EC 2.3.3.9)
- N-Carbamoyl-L-aspartate + H2O <=> L-Aspartate + CO2 + Ammonia (R00484, EC 3.5.1.7)
- L-Asparagine + H2O <=> L-Aspartate + Ammonia (R00485, EC 3.5.1.1, 3.5.1.38)
- 3-Cyano-L-alanine + 2 H2O <=> L-Aspartate + Ammonia (R00486, EC 3.5.5.4)
- N-Acetyl-L-aspartate + H2O <=> Acetate + L-Aspartate (R00488, EC 3.5.1.15)
- Glutathione + H2O <=> Cys-Gly + L-Glutamate (R00494, EC 3.4.19.13)
- S-Succinylglutathione + H2O <=> Glutathione + Succinate (R00499, EC 3.1.2.13)
- UDP-alpha-D-galactose + 2 NAD+ + H2O <=> UDP-D-galacturonate + 2 NADH + 2 H+ (R00501, EC 1.1.1.-)
- 3'-Phosphoadenylyl sulfate + H2O <=> Sulfate + Adenosine 3',5'-bisphosphate (R00507, EC 3.6.2.2)
- 3'-Phosphoadenylyl sulfate + H2O <=> Adenylyl sulfate + Orthophosphate (R00508, EC 3.1.3.7)
- CMP + H2O <=> Cytosine + D-Ribose 5-phosphate (R00510, EC 3.2.2.10)
- CMP + H2O <=> Cytidine + Orthophosphate (R00511, EC 3.1.3.5, 3.1.3.91)
- CDP + H2O <=> CMP + Orthophosphate (R00514, EC 3.6.1.5)
- CTP + H2O <=> CMP + Diphosphate (R00515, EC 3.6.1.65, 3.6.1.9)
- Formyl-CoA + H2O <=> CoA + Formate (R00521, EC 3.1.2.10)
- Formamide + H2O <=> Formate + Ammonia (R00524, EC 3.5.1.49)
- N-Formyl-L-glutamate + H2O <=> Formate + L-Glutamate (R00525, EC 3.5.1.68)
- N-Formyl-L-aspartate + H2O <=> Formate + L-Aspartate (R00526, EC 3.5.1.15, 3.5.1.8)
- S-Formylglutathione + H2O <=> Formate + Glutathione (R00527, EC 3.1.2.12)
- Sulfite + H2O + 2 Ferricytochrome c <=> Sulfate + 2 Ferrocytochrome c + 2 H+ (R00528, EC 1.8.2.1)
- Adenylyl sulfate + H2O <=> AMP + Sulfate (R00531, EC 3.6.2.1)
- L-Serine O-sulfate + H2O <=> Pyruvate + Ammonia + Sulfate (R00532, EC 4.3.1.10)
- Sulfite + Oxygen + H2O <=> Sulfate + Hydrogen peroxide (R00533, EC 1.8.3.1)
- D-Glucose 6-sulfate + H2O <=> D-Glucose + Sulfate (R00534, EC 3.1.6.3)
- Aldehyde + NAD+ + H2O <=> Carboxylate + NADH + H+ (R00538, EC 1.2.1.3, 1.2.1.5)
- Acyl phosphate + H2O <=> Carboxylate + Orthophosphate (R00539, EC 3.6.1.7)
- Nitrile + 2 H2O <=> Carboxylate + Ammonia (R00540, EC 3.5.5.1, 3.5.5.2)
- 5'-Acylphosphoadenosine + H2O <=> AMP + Carboxylate (R00542, EC 3.6.1.20)
- 3-Acylpyruvate + H2O <=> Carboxylate + Pyruvate (R00543, EC 3.7.1.5)
- Aldehyde + Acceptor + H2O <=> Carboxylate + Reduced acceptor (R00544, EC 1.2.99.6, 1.2.99.7)
- N6-Acyl-L-lysine + H2O <=> Carboxylate + L-Lysine (R00545, EC 3.5.1.17)
- N-Acyl-L-aspartate + H2O <=> Carboxylate + L-Aspartate (R00546, EC 3.5.1.15)
- S-Acylglutathione + H2O <=> Carboxylate + Glutathione (R00547, EC 3.1.2.7)
- FMN + H2O <=> Riboflavin + Orthophosphate (R00548, EC 3.1.3.102, 3.1.3.2)
- L-Arginine + H2O <=> L-Ornithine + Urea (R00551, EC 3.5.3.1)
- L-Arginine + H2O <=> L-Citrulline + Ammonia (R00552, EC 3.5.3.6)
- 2 L-Arginine + 4 Oxygen + 3 NADPH + 3 H+ <=> 2 Nitric oxide + 2 L-Citrulline + 3 NADP+ + 4 H2O (R00557, EC 1.14.13.39)
- L-Arginine + Oxygen + NADPH + H+ <=> N(omega)-Hydroxyarginine + NADP+ + H2O (R00558, EC 1.14.13.39)
- L-Arginine + Oxygen <=> 4-Guanidinobutanamide + CO2 + H2O (R00559, EC 1.13.12.1)
- Octopine + NAD+ + H2O <=> L-Arginine + Pyruvate + NADH + H+ (R00562, EC 1.5.1.11)
- Nopaline + NADP+ + H2O <=> L-Arginine + 2-Oxoglutarate + NADPH + H+ (R00563, EC 1.5.1.19)
- CTP + H2O <=> CDP + Orthophosphate (R00569, EC 3.6.1.5)
- ATP + UTP + L-Glutamine + H2O <=> ADP + Orthophosphate + CTP + L-Glutamate (R00573, EC 6.3.4.2)
- 2 ATP + L-Glutamine + HCO3- + H2O <=> 2 ADP + Orthophosphate + L-Glutamate + Carbamoyl phosphate (R00575, EC 6.3.5.5)
- ATP + L-Aspartate + L-Glutamine + H2O <=> AMP + Diphosphate + L-Asparagine + L-Glutamate (R00578, EC 6.3.5.4)
- L-Serine + NAD+ + H2O <=> Hydroxypyruvate + Ammonia + NADH + H+ (R00581, EC 1.4.1.7)
- O-Phospho-L-serine + H2O <=> L-Serine + Orthophosphate (R00582, EC 3.1.3.3)
- L-Serine <=> Dehydroalanine + H2O (R00590, EC 4.3.1.17)
- Methanol + Hydrogen peroxide <=> Formaldehyde + 2 H2O (R00602, EC 1.11.1.21, 1.11.1.6)
- Dichloromethane + H2O <=> Formaldehyde + 2 Hydrochloric acid (R00603, EC 4.5.1.3)
- Formaldehyde + NAD+ + H2O <=> Formate + NADH + H+ (R00604, EC 1.2.1.46)
- Methylamine + H2O + 2 Amicyanin <=> Formaldehyde + Ammonia + 2 Reduced amicyanin + 2 H+ (R00606, EC 1.4.9.1)
- N-Methyl-L-glutamate + Acceptor + H2O <=> L-Glutamate + Formaldehyde + Reduced acceptor (R00609, EC 1.5.99.5)
- Sarcosine + H2O + Oxygen <=> Glycine + Formaldehyde + Hydrogen peroxide (R00610, EC 1.5.3.1)
- N6-Methyl-L-lysine + H2O + Oxygen <=> L-Lysine + Formaldehyde + Hydrogen peroxide (R00612, EC 1.5.3.4)
- 2 Formaldehyde + H2O <=> Formate + Methanol (R00614, EC 1.2.98.1)
- Thiamin diphosphate + H2O <=> Thiamin monophosphate + Orthophosphate (R00615, EC 3.6.1.15, 3.6.1.-)
- Thiamin triphosphate + H2O <=> Thiamin diphosphate + Orthophosphate (R00618, EC 3.6.1.28)
- Orthophosphoric monoester + H2O <=> Alcohol + Orthophosphate (R00626, EC 3.1.3.1, 3.1.3.2)
- Acetic ester + H2O <=> Alcohol + Acetate (R00628, EC 3.1.1.6)
- Ester + H2O <=> Alcohol + Carboxylate (R00630, EC 3.1.1.1)
- Aldehyde + NAD+ + H2O <=> Fatty acid + NADH + H+ (R00631, EC 1.2.1.3, 1.2.1.5)
- Aldehyde + NADP+ + H2O <=> Carboxylate + NADPH + H+ (R00634, EC 1.2.1.4, 1.2.1.5)
- Aldehyde + Oxygen + H2O <=> Carboxylate + Hydrogen peroxide (R00635, EC 1.2.3.1)
- Aldehyde + Acceptor + H2O <=> Fatty acid + Reduced acceptor (R00638, EC 1.2.99.6, 1.2.99.7)
- Ascorbate + Hydrogen peroxide <=> Dehydroascorbate + 2 H2O (R00644, EC 1.11.1.11)
- Ascorbate + Oxygen + H2O <=> Threonate + Oxalate (R00646)
- L-Methionine + H2O + Oxygen <=> 4-Methylthio-2-oxobutanoic acid + Ammonia + Hydrogen peroxide (R00648, EC 1.4.3.2)
- N-Formylmethionine + H2O <=> Formate + L-Methionine (R00653, EC 3.5.1.31)
- L-Methionine + H2O <=> Methanethiol + Ammonia + 2-Oxobutanoate (R00654, EC 4.4.1.11)
- Aminoacyl-L-methionine + H2O <=> L-Methionine (R00657, EC 3.4.13.12)
- 2-Phospho-D-glycerate <=> Phosphoenolpyruvate + H2O (R00658, EC 4.2.1.11)
- UTP + H2O <=> UMP + Diphosphate (R00662, EC 3.6.1.9, 3.6.1.-)
- L-Citrulline + H2O <=> L-Ornithine + CO2 + Ammonia (R00665, EC 3.5.1.20)
- N5-(L-1-Carboxyethyl)-L-ornithine + NADP+ + H2O <=> L-Ornithine + Pyruvate + NADPH + H+ (R00666, EC 1.5.1.24)
- L-Ornithine + 2-Oxoglutarate <=> Delta1-Pyrroline-5-carboxylate + L-Glutamate + H2O (R00668, EC 2.6.1.13)
- N-Acetylornithine + H2O <=> Acetate + L-Ornithine (R00669, EC 3.5.1.14, 3.5.1.16)
- L-Tryptophan + H2O <=> Indole + Pyruvate + Ammonia (R00673, EC 4.1.99.1)
- L-Serine + Indole <=> L-Tryptophan + H2O (R00674, EC 4.2.1.122, 4.2.1.20)
- L-Tryptophan + NAD+ + H2O <=> Indolepyruvate + Ammonia + NADH + H+ (R00675, EC 1.4.1.19)
- L-Tryptophan + NADP+ + H2O <=> Indolepyruvate + Ammonia + NADPH + H+ (R00676, EC 1.4.1.19)
- L-Tryptophan + H2O + Oxygen <=> Indolepyruvate + Ammonia + Hydrogen peroxide (R00677, EC 1.4.3.2)
- L-Tryptophan + Oxygen <=> (Indol-3-yl)acetamide + CO2 + H2O (R00679, EC 1.13.12.3)
- L-Tryptophanamide + H2O <=> L-Tryptophan + Ammonia (R00682, EC 3.5.1.57)
- ATP + L-Phenylalanine + H2O <=> AMP + Diphosphate + D-Phenylalanine (R00686, EC 5.1.1.11)
- L-Phenylalanine + H2O + NAD+ <=> Phenylpyruvate + Ammonia + NADH + H+ (R00688, EC 1.4.1.20)
- L-Phenylalanine + H2O + Oxygen <=> Phenylpyruvate + Ammonia + Hydrogen peroxide (R00689, EC 1.4.3.2)
- L-Phenylalanine + Oxygen <=> 2-Phenylacetamide + CO2 + H2O (R00690, EC 1.13.12.9)
- L-Arogenate <=> L-Phenylalanine + H2O + CO2 (R00691, EC 4.2.1.51, 4.2.1.91)
- (S)-1-Pyrroline-5-carboxylate + NAD+ + 2 H2O <=> L-Glutamate + NADH + H+ (R00707, EC 1.2.1.88)
- (S)-1-Pyrroline-5-carboxylate + NADP+ + 2 H2O <=> L-Glutamate + NADPH + H+ (R00708, EC 1.2.1.88)
- Acetaldehyde + NAD+ + H2O <=> Acetate + NADH + H+ (R00710, EC 1.2.1.3, 1.2.1.5)
- Acetaldehyde + NADP+ + H2O <=> Acetate + NADPH + H+ (R00711, EC 1.2.1.4, 1.2.1.5)
- Succinate semialdehyde + NAD+ + H2O <=> Succinate + NADH + H+ (R00713, EC 1.2.1.16, 1.2.1.24)
- Succinate semialdehyde + NADP+ + H2O <=> Succinate + NADPH + H+ (R00714, EC 1.2.1.16, 1.2.1.79)
- N6-(L-1,3-Dicarboxypropyl)-L-lysine + NAD+ + H2O <=> L-Lysine + 2-Oxoglutarate + NADH + H+ (R00715, EC 1.5.1.7)
- N6-(L-1,3-Dicarboxypropyl)-L-lysine + NADP+ + H2O <=> L-Lysine + 2-Oxoglutarate + NADPH + H+ (R00716, EC 1.5.1.8)
- ITP + H2O <=> IDP + Orthophosphate (R00719, EC 3.6.1.5, 3.6.1.73)
- ITP + H2O <=> IMP + Diphosphate (R00720, EC 3.6.1.66, 3.6.1.8)
- Inosine 5'-tetraphosphate + H2O <=> ITP + Orthophosphate (R00723, EC 3.6.1.14)
- L-Tyrosine + H2O <=> Phenol + Pyruvate + Ammonia (R00728, EC 4.1.99.2)
- L-Tyrosine + H2O + Oxygen <=> 3-(4-Hydroxyphenyl)pyruvate + Ammonia + Hydrogen peroxide (R00729, EC 1.4.3.2)
- L-Tyrosine + Oxygen + [Reduced NADPH---hemoprotein reductase] <=> N-Hydroxy-L-tyrosine + [Oxidized NADPH---hemoprotein reductase] + H2O (R00730, EC 1.14.14.36)
- L-Tyrosine + Oxygen <=> 3,4-Dihydroxy-L-phenylalanine + H2O (R00731, EC 1.14.18.1)
- Malonyl-CoA + NADPH + H+ <=> 3-Oxopropionyl-CoA + NADP+ + H2O (R00744)
- Phosphonoacetaldehyde + H2O <=> Acetaldehyde + Orthophosphate (R00747, EC 3.11.1.1)
- Ethanolamine phosphate + H2O <=> Acetaldehyde + Ammonia + Orthophosphate (R00748, EC 4.2.3.2)
- D-Fructose 6-phosphate + Orthophosphate <=> Acetyl phosphate + D-Erythrose 4-phosphate + H2O (R00761, EC 4.1.2.22)
- D-Fructose 1,6-bisphosphate + H2O <=> D-Fructose 6-phosphate + Orthophosphate (R00762, EC 3.1.3.11)
- beta-D-Fructose 2,6-bisphosphate + H2O <=> D-Fructose 6-phosphate + Orthophosphate (R00763, EC 3.1.3.46)
- D-Glucosamine 6-phosphate + H2O <=> D-Fructose 6-phosphate + Ammonia (R00765, EC 3.5.99.6)
- Guanidinoacetate + H2O <=> Glycine + Urea (R00775, EC 3.5.3.2)
- N-Amidino-L-aspartate + H2O <=> L-Aspartate + Urea (R00777, EC 3.5.3.14)
- Urea <=> Cyanamide + H2O (R00778, EC 4.2.1.69)
- L-Cysteine + H2O <=> Hydrogen sulfide + Pyruvate + Ammonia (R00782, EC 4.4.1.1, 4.4.1.13)
- Nitric oxide + H2O + Ferricytochrome c <=> Nitrite + Ferrocytochrome c + H+ (R00783, EC 1.7.2.1)
- Nitric oxide + H2O + Ferricytochrome c2 <=> Nitrite + Ferrocytochrome c2 + H+ (R00784, EC 1.7.2.1)
- Nitric oxide + H2O + Oxidized azurin <=> Nitrite + Reduced azurin + H+ (R00785, EC 1.7.2.1)
- Ammonia + 3 NAD+ + 2 H2O <=> Nitrite + 3 NADH + 3 H+ (R00787, EC 1.7.1.15, 1.7.1.4)
- Ammonia + 3 NADP+ + 2 H2O <=> Nitrite + 3 NADPH + 3 H+ (R00789, EC 1.7.1.4)
- Ammonia + 2 H2O + 6 Oxidized ferredoxin <=> Nitrite + 6 Reduced ferredoxin + 6 H+ (R00790, EC 1.7.7.1)
- Nitrite + H2O + 2 Oxidized ferredoxin <=> Nitrate + 2 Reduced ferredoxin (R00791, EC 1.7.7.2)
- Nitrate + 2 Ferrocytochrome b <=> Nitrite + H2O + 2 Ferricytochrome b (R00792, EC 1.9.6.1)
- Nitrite + H2O <=> Hydroxylamine + Oxygen (R00793)
- Nitrite + NAD+ + H2O <=> Nitrate + NADH + H+ (R00794, EC 1.7.1.1, 1.7.1.2)
- Nitrite + NADP+ + H2O <=> Nitrate + NADPH + H+ (R00796, EC 1.7.1.2, 1.7.1.3)
- Nitrite + Acceptor + H2O <=> Nitrate + Reduced acceptor (R00798, EC 1.7.99.-)
- Nitrite + Acetaldehyde + Hydrogen peroxide <=> Nitroethane + Oxygen + H2O (R00799, EC 1.7.3.1)
- Sucrose + H2O <=> D-Fructose + D-Glucose (R00801, EC 3.2.1.10, 3.2.1.20)
- Sucrose + H2O <=> beta-D-Fructose + alpha-D-Glucose (R00802, EC 3.2.1.20, 3.2.1.26)
- Sugar phosphate + H2O <=> Sugar + Orthophosphate (R00804, EC 3.1.3.23)
- Sucrose 6'-phosphate + H2O <=> Sucrose + Orthophosphate (R00805, EC 3.1.3.24)
- Phenol + Oxygen + NADPH + H+ <=> Catechol + NADP+ + H2O (R00815, EC 1.14.13.7)
- Salicylate + Oxygen + NADH + H+ <=> Catechol + CO2 + NAD+ + H2O (R00818, EC 1.14.13.1)
- 2-Nitrophenol + Oxygen + 2 NADPH + 2 H+ <=> Catechol + Nitrite + 2 NADP+ + H2O (R00828, EC 1.14.13.31)
- H2O + alpha,alpha'-Trehalose 6-phosphate <=> D-Glucose + D-Glucose 6-phosphate (R00837, EC 3.2.1.122, 3.2.1.93)
- H2O + Maltose 6'-phosphate <=> D-Glucose + D-Glucose 6-phosphate (R00838, EC 3.2.1.122)
- 6-Phospho-beta-D-glucosyl-(1,4)-D-glucose + H2O <=> D-Glucose + D-Glucose 6-phosphate (R00839, EC 3.2.1.86)
- sn-Glycerol 3-phosphate + H2O <=> Glycerol + Orthophosphate (R00841, EC 3.1.3.21)
- CDP-glycerol + H2O <=> CMP + sn-Glycerol 3-phosphate (R00855, EC 3.6.1.16)
- Glycerophosphodiester + H2O <=> Alcohol + sn-Glycerol 3-phosphate (R00857, EC 3.1.4.46)
- Hydrogen sulfide + 3 NADP+ + 3 H2O <=> Sulfite + 3 NADPH + 3 H+ (R00858, EC 1.8.1.2)
- Hydrogen sulfide + 6 Oxidized ferredoxin + 3 H2O <=> Sulfite + 6 Reduced ferredoxin + 6 H+ (R00859, EC 1.8.7.1)
- Protein-trisulfide + NAD+ + 3 H2O <=> Protein dithiol + Sulfite + NADH + H+ (R00861, EC 1.8.1.22)
- beta-D-Fructose 2-phosphate + H2O <=> D-Fructose + Orthophosphate (R00872, EC 3.1.3.-)
- Fructan(n+1) + H2O <=> D-Fructose + Fructan(n) (R00879, EC 3.2.1.80)
- GDP-mannose + H2O + 2 NAD+ <=> GDP-D-mannuronate + 2 NADH + 2 H+ (R00880, EC 1.1.1.132)
- GDP-mannose + H2O <=> GMP + D-Mannose 1-phosphate (R00881, EC 3.6.1.21, 3.6.1.-)
- GDP-mannose <=> GDP-4-dehydro-6-deoxy-D-mannose + H2O (R00888, EC 4.2.1.47)
- L-Serine + Hydrogen sulfide <=> L-Cysteine + H2O (R00891, EC 4.2.1.22)
- Cys-Gly + H2O <=> L-Cysteine + Glycine (R00899, EC 3.4.11.1, 3.4.11.2)
- 3-Aminopropanal + NAD+ + H2O <=> beta-Alanine + NADH + H+ (R00904, EC 1.2.1.19, 1.2.1.3)
- 3-Ureidopropionate + H2O <=> beta-Alanine + CO2 + Ammonia (R00905, EC 3.5.1.6)
- beta-Alanopine + NAD+ + H2O <=> beta-Alanine + Pyruvate + NADH + H+ (R00906, EC 1.5.1.26)
- N-Acetyl-beta-alanine + H2O <=> Acetate + beta-Alanine (R00909, EC 3.5.1.21)
- beta-Alanyl-L-lysine + H2O <=> beta-Alanine + L-Lysine (R00911, EC 3.4.13.4)
- 3-Guanidinopropanoate + H2O <=> beta-Alanine + Urea (R00913, EC 3.5.3.17)
- beta-Alanine + Ammonia <=> 3-Aminopropiononitrile + 2 H2O (R00917)
- Propanoyl-CoA + 6 (S)-Methylmalonyl-CoA + 6 NADPH + 6 H+ <=> 6-Deoxyerythronolide B + 7 CoA + 6 CO2 + H2O + 6 NADP+ (R00918, EC 2.3.1.94)
- 2-Methylcitrate + CoA <=> Propanoyl-CoA + Oxaloacetate + H2O (R00931, EC 2.3.3.5)
- 2-Hydroxyglutarate + CoA <=> Propanoyl-CoA + H2O + Glyoxylate (R00932, EC 2.3.3.11)
- 10-Formyltetrahydrofolate + NADP+ + H2O <=> Tetrahydrofolate + CO2 + NADPH + H+ (R00941, EC 1.5.1.6)
- 10-Formyltetrahydrofolate + H2O <=> Formate + Tetrahydrofolate (R00944, EC 3.5.1.10)
- 5,10-Methylenetetrahydrofolate + Glycine + H2O <=> Tetrahydrofolate + L-Serine (R00945, EC 2.1.2.1)
- D-Glucose 1-phosphate + H2O <=> alpha-D-Glucose + Orthophosphate (R00947, EC 3.1.3.10)
- ADP-glucose + H2O <=> AMP + D-Glucose 1-phosphate (R00951, EC 3.6.1.21)
- 2 D-Glucose 1-phosphate + H2O <=> Maltose + 2 Orthophosphate (R00957, EC 2.4.1.139)
- IDP + H2O <=> IMP + Orthophosphate (R00961, EC 3.6.1.5, 3.6.1.6)
- UMP + H2O <=> Uridine + Orthophosphate (R00963, EC 3.1.3.5, 3.1.3.-)
- P1,P4-Bis(5'-uridyl) tetraphosphate + H2O <=> UTP + UMP (R00969, EC 3.6.1.17)
- Cytosine + H2O <=> Uracil + Ammonia (R00974, EC 3.5.4.1)
- Uracil + Acceptor + H2O <=> Barbiturate + Reduced acceptor (R00976, EC 1.17.99.4)
- Chorismate + Ammonia <=> Anthranilate + Pyruvate + H2O (R00985, EC 4.1.3.27)
- L-Kynurenine + H2O <=> Anthranilate + L-Alanine (R00987, EC 3.7.1.3)
- Formylanthranilate + H2O <=> Formate + Anthranilate (R00988, EC 3.5.1.9)
- 1-Aminocyclopropane-1-carboxylate + H2O <=> 2-Oxobutanoate + Ammonia (R00997, EC 3.5.99.7)
- (R)-2-Ethylmalate + CoA <=> Acetyl-CoA + H2O + 2-Oxobutanoate (R00998, EC 2.3.3.6)
- O-Succinyl-L-homoserine + H2O <=> 2-Oxobutanoate + Succinate + Ammonia (R00999, EC 2.5.1.48)
- L-Cystathionine + H2O <=> L-Cysteine + Ammonia + 2-Oxobutanoate (R01001, EC 4.4.1.1)
- Dolichyl phosphate + H2O <=> Dolichol + Orthophosphate (R01003, EC 3.1.3.51)
- Dolichyl diphosphate + H2O <=> Dolichyl phosphate + Orthophosphate (R01004, EC 3.6.1.43)
- Dolichyl beta-D-glucosyl phosphate + H2O <=> Dolichyl phosphate + D-Glucose (R01006, EC 3.1.4.48)
- Glycerone phosphate + H2O <=> Glycerone + Orthophosphate (R01010, EC 3.1.3.1, 3.1.3.2)
- PQQ + Acetaldehyde + H2O <=> PQQH2 + Acetate (R01019, EC 1.2.5.2)
- Acetylcholine + H2O <=> Choline + Acetate (R01026, EC 3.1.1.7, 3.1.1.8)
- Choline sulfate + H2O <=> Choline + Sulfate (R01028, EC 3.1.6.6)
- Acylcholine + H2O <=> Choline + Carboxylate (R01029, EC 3.1.1.8)
- sn-Glycero-3-phosphocholine + H2O <=> Choline + sn-Glycerol 3-phosphate (R01030, EC 3.1.4.2, 3.1.4.46)
- 3-Chloro-D-alanine + H2O <=> Pyruvate + Hydrochloric acid + Ammonia (R01031, EC 4.5.1.2)
- Cl- + Pyruvate + Ammonia <=> 3-Chloro-L-alanine + H2O (R01032)
- Glycerol 2-phosphate + H2O <=> Glycerol + Orthophosphate (R01043, EC 3.1.3.19)
- Glycerol <=> 3-Hydroxypropanal + H2O (R01047, EC 4.2.1.30)
- ADP-ribose + H2O <=> AMP + D-Ribose 5-phosphate (R01054, EC 3.6.1.13, 3.6.1.21)
- Uracil + D-Ribose 5-phosphate <=> Pseudouridine 5'-phosphate + H2O (R01055, EC 4.2.1.70)
- D-Glyceraldehyde 3-phosphate + NADP+ + H2O <=> 3-Phospho-D-glycerate + NADPH + H+ (R01058, EC 1.2.1.9, 1.2.1.90)
- 5-Phosphoribosylamine + Diphosphate + L-Glutamate <=> L-Glutamine + 5-Phospho-alpha-D-ribose 1-diphosphate + H2O (R01072, EC 2.4.2.14)
- Biocytin + H2O <=> Biotin + L-Lysine (R01077, EC 3.5.1.12)
- D-Ribose + NADP+ + H2O <=> D-Ribonate + NADPH + H+ (R01079, EC 1.1.1.115)
- Uridine + H2O <=> Uracil + D-Ribose (R01080, EC 3.2.2.3, 3.2.2.8)
- (S)-Malate <=> Fumarate + H2O (R01082, EC 4.2.1.2)
- 3-Fumarylpyruvate + H2O <=> Fumarate + Pyruvate (R01085, EC 3.7.1.20, 3.7.1.5)
- L-Leucine + H2O + NAD+ <=> 4-Methyl-2-oxopentanoate + Ammonia + NADH + H+ (R01088, EC 1.4.1.9)
- D-Galactose + Oxygen + H2O <=> D-Galactonate + Hydrogen peroxide (R01098, EC 1.1.3.9)
- Lactose + H2O <=> D-Glucose + beta-D-Galactose (R01100, EC 3.2.1.108, 3.2.1.23)
- Melibiose + H2O <=> D-Galactose + D-Glucose (R01101, EC 3.2.1.22)
- Raffinose + H2O <=> D-Galactose + Sucrose (R01103, EC 3.2.1.22)
- 3-beta-D-Galactosyl-sn-glycerol + H2O <=> D-Galactose + Glycerol (R01104, EC 3.2.1.22)
- Galactan + H2O <=> D-Galactose + Galactan (R01105, EC 3.2.1.23)
- 2 Ferricytochrome c + Nitrite + H2O <=> Nitrate + 2 Ferrocytochrome c + 2 H+ (R01106, EC 1.7.99.-)
- CMP-N-acetylneuraminate + 2 Ferrocytochrome b5 + Oxygen + 2 H+ <=> CMP-N-glycoloylneuraminate + 2 Ferricytochrome b5 + H2O (R01115, EC 1.14.18.2)
- IMP + H2O <=> Inosine + Orthophosphate (R01126, EC 3.1.3.5, 3.1.3.99)
- IMP + H2O <=> 1-(5'-Phosphoribosyl)-5-formamido-4-imidazolecarboxamide (R01127, EC 3.5.4.10)
- IMP + H2O <=> Hypoxanthine + D-Ribose 5-phosphate (R01128, EC 3.2.2.12)
- IMP + NAD+ + H2O <=> Xanthosine 5'-phosphate + NADH + H+ (R01130, EC 1.1.1.205)
- Methane + Oxygen + NADH + H+ <=> Methanol + NAD+ + H2O (R01142, EC 1.14.13.25)
- Methane + Oxygen + NADPH + H+ <=> Methanol + NADP+ + H2O (R01143, EC 1.14.13.25)
- Oxaloacetate 4-methyl ester + H2O <=> Oxaloacetate + Methanol (R01144, EC 3.1.1.44)
- Monomethyl sulfate + H2O <=> Methanol + Sulfate (R01145, EC 3.1.6.16)
- Putrescine + Oxygen + H2O <=> 4-Aminobutyraldehyde + Ammonia + Hydrogen peroxide (R01151, EC 1.4.3.10, 1.4.3.22)
- N-Carbamoylputrescine + H2O <=> Putrescine + CO2 + Ammonia (R01152, EC 3.5.1.53)
- N-Acetylputrescine + H2O <=> Acetate + Putrescine (R01156, EC 3.5.1.62)
